Kinetic measurements of one enzymatic reaction
Pholiota nameko: monophenol monooxygenase (EC 1.14.18.1), tyr1 (A7BHQ9). Source: Purification, characterization, and molecular cloning of tyrosinase from Pholiota nameko (PMID 17617709).
  forward direction; tissue fruit body; rate law Michaelis-Menten; 25 °C; kcat/Km(4-tert-Butylphenol) 1.11e+05 M^-1 s^-1, Km(4-tert-Butylphenol) 0.000119 M, kcat 13.2 s^-1

Reaction: O2 + 4-tert-Butylphenol <-> H2O + 4-tert-Butylcatechol (SABIO-RK)